MNXR191262: reaction in the MetaNetX namespace

Reaction: Ceramide 2-aminoethylphosphonate + CMP = CMP-(2-aminoethyl)phosphonate + N-Acylsphingosine
Not balanced or not checked.
Compounds:
- Ceramide 2-aminoethylphosphonate (MNXM10907; keggC:C05681), C21H42N2O5P*, charge 0, SMILES [*]C(=O)N[C@@H](COP(=O)(O)CCN)[C@H](O)/C=C/CCCCCCCCCCCCC
- CMP (MNXM1103302; chebi:60377), C9H12N3O8P, charge -2, SMILES NC1=NC(=O)N([C@@H]2O[C@H](COP(=O)([O-])[O-])[C@@H](O)[C@H]2O)C=C1
- CMP-(2-aminoethyl)phosphonate (MNXM1103498; chebi:147307), C11H19N4O10P2, charge -1, SMILES NC1=NC(=O)N([C@@H]2O[C@H](COP(=O)([O-])OP(=O)([O-])CC[NH3+])[C@@H](O)[C@H]2O)C=C1
- N-Acylsphingosine (MNXM1105908; keggC:C00195), C19H36NO3*, charge 0, SMILES [*]C(=O)N[C@@H](CO)[C@H](O)/C=C/CCCCCCCCCCCCC
EC numbers: 2.7.8.-

The same reaction in each source database:
- KEGG R04921: CMP-2-aminoethylphosphonate + N-Acylsphingosine <=> Ceramide 2-aminoethylphosphonate + CMP
